Possible Homo sapiens genes, matched automatically to the figure's text: STAT3, TLR4, TNF, CTSK

Caption: Intestinal flora regulates tumor microenvironment components. TAMs: Helicobacter hepaticus can activate TAMs and inhibit the production of IL-10, thus inhibiting the development of breast cancer. The imbalance of gut microbiota directly activates macrophages, macrophages release IL-6, TNF-α and CXCL10. IL-6 and TNF-α accelerate the development of CRC by promoting EMT, while CXCL10 induces T-cell infiltration in the tumor microenvironment and promotes the development of HCC. Intestinal microbiota bacterial diseases induce tumor cells to secrete CTSK, thereby activating macrophages through mTOR-dependent pathways. CTSK stimulates the macrophage secretion of IL-10 and IL-17, thus promoting the invasion and metastasis of CRC cells. Some symbiotic microbiota stimulate macrophages to increase c-Jun phosphorylation in CRC cells through the JNK signaling pathway, thus accelerating CRC cell proliferation. Intestinal microbiota bacterial diseases also induce the production of IL-25 from cluster cells, which promotes EMT and the migration of HCC cells. CAFs: CAFs influence the tumor immune microenvironment by recruiting chemokines and immune factors. MDSCs: IL-17 recruits bone MDSCs into the colon tumor microenvironment of mice colonized with enterotoxin bacteria, which indirectly induce the ectopic production of chemokines and growth factors through direct interaction with IL-17 receptors in CECs, and the expression of IL-17 in submucosa. IL-17 and transformed CECs jointly promote tumor development with angiogenic mediators, namely MMP-9 and VEGF, by inhibiting immune effector cells and activating the STAT3 signaling pathway. Early lack of microbiota in mice enhances the expression of C-X-C motif receptor 2 ligands. A number of gut pathogenic microorganisms or gut microbiota and their synergistic interactions with cytokines activate and proliferate MDSCs in the tumor microenvironment, thus mediating the immune escape of tumor cells. TANs: Helicobacter hepaticus can induce the generation of neutrophils, thereby inducing nitric oxide and TNF-α increased content, which activates the NF-κB signaling pathway and promotes tumor generation. DCs: Lipopolysaccharide and TNF-α stimulate DCs to mature and activate, and subsequently activate T cells to produce IL-2 to form an antitumor microenvironment. TAMs, tumor-associated macrophages; CRC, colorectal cancer; EMT, epithelial-mesenchymal transition; HCC, hepatocellular carcinoma; CTSK, carnosine K; CAFs, cancer-associated fibroblasts; MDSCs, myeloid-derived suppressor cells; CECs, colon epithelial cells; DCs, dendritic cells; TANs, tumor-associated neutrophils; CXCL, C-X-C motif ligand
Paper: Advances in the role of gut microbiota in the regulation of the tumor microenvironment (Review). Tian Xinyuan, et al. Oncol Rep. 2023 Oct;50(4). PMC10485805, F1
Pathway figure: Intestinal flora regulates tumor microenvironment components
